AKT2 (Homo sapiens): relations recorded in INOH
These relations were computed from reaction records, so a cited paper may support only one of the underlying steps. Where INOH names a whole class, such as kinases, every member is listed, tested or not.

AKT2 changes the state of TSC2 [PMID 12150915, 12167664, 12172553, 12423332, 12869586, 15314020 and 7 more].
AKT2 controls phosphorylation of FOXO1 [PMID 10102273, 10358075, 12114024, 12228231, 12857750, 15005655 and 8 more]; FOXO3 [PMID 10102273, 10358075, 11875118, 12857750, 14981546, 15005655 and 12 more]; FOXO4 [PMID 10102273, 10358075, 12857750, 15005655, 15987244, 16272144 and 5 more]; FOXO6 [PMID 10102273, 10358075, 12857750, 15005655, 15987244, 16272144 and 5 more]; GSK3B [PMID 9478990, 9582355, 9712142, 12668767, 17478001, 17604717 and 3 more]; TSC2 [PMID 12150915, 12167664, 12172553, 12423332, 12869586, 15314020 and 7 more].
AKT2 has its phosphorylation controlled by ACVR1 [PMID 15996891, 16303314]; ACVR1B [PMID 15996891, 16303314]; ACVR2A [PMID 15996891, 16303314]; ACVR2B [PMID 15996891, 16303314]; ACVRL1 [PMID 15996891, 16303314]; ALK [PMID 15996891, 16303314]; AMHR2 [PMID 15996891, 16303314]; ARAF [PMID 15996891, 16303314]; BMPR1A [PMID 15996891, 16303314]; BMPR1B [PMID 15996891, 16303314]; BMPR2 [PMID 15996891, 16303314]; BRAF [PMID 15996891, 16303314]; BTK [PMID 15996891, 16303314]; CAMK2A [PMID 15996891, 16303314]; CAMK2B [PMID 15996891, 16303314]; CAMK2D [PMID 15996891, 16303314]; CAMK2G [PMID 15996891, 16303314]; CCNH [PMID 15996891, 16303314]; CDC7 [PMID 15996891, 16303314]; CDK1 [PMID 15996891, 16303314]; CDK2 [PMID 15996891, 16303314]; CDK3 [PMID 15996891, 16303314]; CDK4 [PMID 15996891, 16303314]; CDK5 [PMID 15996891, 16303314]; CDK6 [PMID 15996891, 16303314].
AKT2 has its phosphorylation controlled by CDK7 [PMID 15996891, 16303314]; CDK8 [PMID 15996891, 16303314]; CDK9 [PMID 15996891, 16303314]; CHUK [PMID 15996891, 16303314]; CSK [PMID 15996891, 16303314]; CSNK1A1 [PMID 15996891, 16303314]; CSNK1D [PMID 15996891, 16303314]; CSNK1E [PMID 15996891, 16303314]; CSNK1G1 [PMID 15996891, 16303314]; CSNK1G2 [PMID 15996891, 16303314]; CSNK1G3 [PMID 15996891, 16303314]; EGFR [PMID 15996891, 16303314]; FGFR1 [PMID 15996891, 16303314]; FGFR2 [PMID 15996891, 16303314]; FGFR3 [PMID 15996891, 16303314]; FGFR4 [PMID 15996891, 16303314]; FLT1 [PMID 15996891, 16303314]; FLT4 [PMID 15996891, 16303314]; FYN [PMID 15996891, 16303314]; GFRA1 [PMID 15996891, 16303314]; GRK2 [PMID 15996891, 16303314]; GRK3 [PMID 15996891, 16303314]; GRK4 [PMID 15996891, 16303314]; GRK5 [PMID 15996891, 16303314]; GRK6 [PMID 15996891, 16303314].
AKT2 has its phosphorylation controlled by GRK7 [PMID 15996891, 16303314]; GSK3A [PMID 15996891, 16303314]; GSK3B [PMID 15996891, 16303314]; IGF1R [PMID 15996891, 16303314]; IKBKB [PMID 15996891, 16303314]; IKBKE [PMID 15996891, 16303314]; IKBKG [PMID 15996891, 16303314]; INSR [PMID 8524413, 8978681, 9065430, 9109420, 12147684, 15996891 and 1 more]; IRAK1 [PMID 15996891, 16303314]; IRAK2 [PMID 15996891, 16303314]; IRAK4 [PMID 15996891, 16303314]; ITK [PMID 15996891, 16303314]; JAK1 [PMID 15996891, 16303314]; JAK2 [PMID 15996891, 16303314]; JAK3 [PMID 15996891, 16303314]; KDR [PMID 15996891, 16303314]; KIT [PMID 15996891, 16303314]; LCK [PMID 15996891, 16303314]; LTK [PMID 15996891, 16303314]; MAP2K1 [PMID 15996891, 16303314]; MAP2K2 [PMID 15996891, 16303314]; MAP2K3 [PMID 15996891, 16303314]; MAP2K4 [PMID 15996891, 16303314]; MAP2K5 [PMID 15996891, 16303314]; MAP2K6 [PMID 15996891, 16303314].
AKT2 has its phosphorylation controlled by MAP2K7 [PMID 15996891, 16303314]; MAP3K1 [PMID 15996891, 16303314]; MAP3K10 [PMID 15996891, 16303314]; MAP3K11 [PMID 15996891, 16303314]; MAP3K12 [PMID 15996891, 16303314]; MAP3K13 [PMID 15996891, 16303314]; MAP3K14 [PMID 15996891, 16303314]; MAP3K2 [PMID 15996891, 16303314]; MAP3K21 [PMID 15996891, 16303314]; MAP3K3 [PMID 15996891, 16303314]; MAP3K5 [PMID 15996891, 16303314]; MAP3K7 [PMID 15996891, 16303314]; MAP3K8 [PMID 15996891, 16303314]; MAP3K9 [PMID 15996891, 16303314]; MAP4K2 [PMID 15996891, 16303314]; MAP4K3 [PMID 15996891, 16303314]; MAPK1 [PMID 15996891, 16303314]; MAPK10 [PMID 15996891, 16303314]; MAPK11 [PMID 15996891, 16303314]; MAPK12 [PMID 15996891, 16303314]; MAPK13 [PMID 15996891, 16303314]; MAPK14 [PMID 15996891, 16303314]; MAPK3 [PMID 15996891, 16303314]; MAPK7 [PMID 15996891, 16303314]; MAPK8 [PMID 15996891, 16303314].
AKT2 has its phosphorylation controlled by MAPK9 [PMID 15996891, 16303314]; MAPKAPK2 [PMID 15996891, 16303314]; MAPKAPK3 [PMID 15996891, 16303314]; MAPKAPK5 [PMID 15996891, 16303314]; MET [PMID 15996891, 16303314]; MKNK1 [PMID 15996891, 16303314]; MNAT1 [PMID 15996891, 16303314]; MOS [PMID 15996891, 16303314]; NGFR [PMID 15996891, 16303314]; NLK [PMID 15996891, 16303314]; NTRK1 [PMID 15996891, 16303314]; PAK1 [PMID 15996891, 16303314]; PAK2 [PMID 15996891, 16303314]; PAK4 [PMID 15996891, 16303314]; PAK5 [PMID 15996891, 16303314]; PAK6 [PMID 15996891, 16303314]; PDGFRA [PMID 15996891, 16303314]; PDGFRB [PMID 15996891, 16303314]; PLK1 [PMID 15996891, 16303314]; PLK3 [PMID 15996891, 16303314]; PRKAA1 [PMID 15996891, 16303314]; PRKAA2 [PMID 15996891, 16303314]; PRKAB1 [PMID 15996891, 16303314]; PRKAB2 [PMID 15996891, 16303314]; PRKACA [PMID 15996891, 16303314].
AKT2 has its phosphorylation controlled by PRKACB [PMID 15996891, 16303314]; PRKACG [PMID 15996891, 16303314]; PRKAG1 [PMID 15996891, 16303314]; PRKAG2 [PMID 15996891, 16303314]; PRKAG3 [PMID 15996891, 16303314]; PRKAR1A [PMID 15996891, 16303314]; PRKAR1B [PMID 15996891, 16303314]; PRKAR2A [PMID 15996891, 16303314]; PRKAR2B [PMID 15996891, 16303314]; PRKCA [PMID 15996891, 16303314]; PRKCB [PMID 15996891, 16303314]; PRKCD [PMID 15996891, 16303314]; PRKCE [PMID 15996891, 16303314]; PRKCG [PMID 15996891, 16303314]; PRKCH [PMID 15996891, 16303314]; PRKCI [PMID 15996891, 16303314]; PRKCQ [PMID 15996891, 16303314]; PRKCZ [PMID 15996891, 16303314]; PRKG1 [PMID 15996891, 16303314]; PRKG2 [PMID 15996891, 16303314]; PTK2 [PMID 15996891, 16303314]; PTK2B [PMID 15996891, 16303314]; RAF1 [PMID 15996891, 16303314]; RIPK1 [PMID 15996891, 16303314]; RIPK2 [PMID 15996891, 16303314].
AKT2 has its phosphorylation controlled by RIPK3 [PMID 15996891, 16303314]; RPS6KA1 [PMID 15996891, 16303314]; RPS6KA2 [PMID 15996891, 16303314]; RPS6KA3 [PMID 15996891, 16303314]; RPS6KA6 [PMID 15996891, 16303314]; RPS6KB1 [PMID 15996891, 16303314]; RPS6KB2 [PMID 15996891, 16303314]; RYK [PMID 15996891, 16303314]; SRC [PMID 15996891, 16303314]; SYK [PMID 15996891, 16303314]; TEC [PMID 15996891, 16303314]; TGFBR1 [PMID 15996891, 16303314]; TGFBR2 [PMID 15996891, 16303314]; TYK2 [PMID 15996891, 16303314]; WEE1 [PMID 15996891, 16303314]; ZAP70 [PMID 15996891, 16303314].
AKT2 has its state changed by ACVR1 [PMID 13678960, 15996891, 16303314]; ACVR1B [PMID 13678960, 15996891, 16303314]; ACVR2A [PMID 13678960, 15996891, 16303314]; ACVR2B [PMID 13678960, 15996891, 16303314]; ACVRL1 [PMID 13678960, 15996891, 16303314]; ALK [PMID 1374684, 1381348, 2466336, 2833705, 7543144, 7624799 and 123 more]; AMHR2 [PMID 13678960, 15996891, 16303314]; ARAF [PMID 13678960, 15996891, 16303314]; BMPR1A [PMID 13678960, 15996891, 16303314]; BMPR1B [PMID 13678960, 15996891, 16303314]; BMPR2 [PMID 13678960, 15996891, 16303314]; BRAF [PMID 13678960, 15996891, 16303314]; BTK [PMID 13678960, 15996891, 16303314]; CAMK2A [PMID 13678960, 15996891, 16303314]; CAMK2B [PMID 13678960, 15996891, 16303314]; CAMK2D [PMID 13678960, 15996891, 16303314]; CAMK2G [PMID 13678960, 15996891, 16303314]; CCNH [PMID 13678960, 15996891, 16303314]; CDC7 [PMID 13678960, 15996891, 16303314]; CDK1 [PMID 13678960, 15996891, 16303314]; CDK2 [PMID 13678960, 15996891, 16303314]; CDK3 [PMID 13678960, 15996891, 16303314]; CDK4 [PMID 13678960, 15996891, 16303314]; CDK5 [PMID 13678960, 15996891, 16303314]; CDK6 [PMID 13678960, 15996891, 16303314].
AKT2 has its state changed by CDK7 [PMID 13678960, 15996891, 16303314]; CDK8 [PMID 13678960, 15996891, 16303314]; CDK9 [PMID 13678960, 15996891, 16303314]; CHUK [PMID 13678960, 15996891, 16303314]; CSK [PMID 13678960, 15996891, 16303314]; CSNK1A1 [PMID 13678960, 15996891, 16303314]; CSNK1D [PMID 13678960, 15996891, 16303314]; CSNK1E [PMID 13678960, 15996891, 16303314]; CSNK1G1 [PMID 13678960, 15996891, 16303314]; CSNK1G2 [PMID 13678960, 15996891, 16303314]; CSNK1G3 [PMID 13678960, 15996891, 16303314]; EGFR [PMID 1374684, 1381348, 2466336, 2833705, 7543144, 7624799 and 123 more]; FGFR1 [PMID 1374684, 1381348, 2466336, 2833705, 7543144, 7624799 and 123 more]; FGFR2 [PMID 1374684, 1381348, 2466336, 2833705, 7543144, 7624799 and 123 more]; FGFR3 [PMID 1374684, 1381348, 2466336, 2833705, 7543144, 7624799 and 123 more]; FGFR4 [PMID 1374684, 1381348, 2466336, 2833705, 7543144, 7624799 and 123 more]; FLT1 [PMID 13678960, 15996891, 16303314]; FLT4 [PMID 13678960, 15996891, 16303314]; FYN [PMID 1374684, 1381348, 2466336, 2833705, 7543144, 7624799 and 123 more]; GFRA1 [PMID 13678960, 15996891, 16303314]; GRK2 [PMID 13678960, 15996891, 16303314]; GRK3 [PMID 13678960, 15996891, 16303314]; GRK4 [PMID 13678960, 15996891, 16303314]; GRK5 [PMID 13678960, 15996891, 16303314]; GRK6 [PMID 13678960, 15996891, 16303314].
AKT2 has its state changed by GRK7 [PMID 13678960, 15996891, 16303314]; GSK3A [PMID 13678960, 15996891, 16303314]; GSK3B [PMID 13678960, 15996891, 16303314]; IGF1R [PMID 13678960, 15996891, 16303314]; IKBKB [PMID 13678960, 15996891, 16303314]; IKBKE [PMID 13678960, 15996891, 16303314]; IKBKG [PMID 13678960, 15996891, 16303314]; INSR [PMID 8524413, 8978681, 9065430, 9109420, 12147684, 13678960 and 2 more]; IRAK1 [PMID 1374684, 1381348, 2466336, 2833705, 7543144, 7624799 and 123 more]; IRAK2 [PMID 13678960, 15996891, 16303314]; IRAK4 [PMID 1374684, 1381348, 2466336, 2833705, 7543144, 7624799 and 123 more]; ITK [PMID 13678960, 15996891, 16303314]; JAK1 [PMID 1652056, 7982920, 8052307, 9029085, 9307042, 9512493 and 27 more]; JAK2 [PMID 1374684, 1381348, 2466336, 2833705, 7543144, 7624799 and 123 more]; JAK3 [PMID 1652056, 7982920, 8052307, 9029085, 9307042, 9512493 and 27 more]; KIT [PMID 1374684, 1381348, 2466336, 2833705, 7543144, 7624799 and 123 more]; LCK [PMID 1374684, 1381348, 1652056, 2466336, 2833705, 7543144 and 152 more]; LTK [PMID 13678960, 15996891, 16303314]; MAP2K1 [PMID 13678960, 15996891, 16303314]; MAP2K2 [PMID 13678960, 15996891, 16303314]; MAP2K3 [PMID 13678960, 15996891, 16303314]; MAP2K4 [PMID 13678960, 15996891, 16303314]; MAP2K5 [PMID 13678960, 15996891, 16303314]; MAP2K6 [PMID 13678960, 15996891, 16303314]; MAP2K7 [PMID 13678960, 15996891, 16303314].
AKT2 has its state changed by MAP3K1 [PMID 13678960, 15996891, 16303314]; MAP3K10 [PMID 13678960, 15996891, 16303314]; MAP3K11 [PMID 13678960, 15996891, 16303314]; MAP3K12 [PMID 13678960, 15996891, 16303314]; MAP3K13 [PMID 13678960, 15996891, 16303314]; MAP3K14 [PMID 13678960, 15996891, 16303314]; MAP3K2 [PMID 13678960, 15996891, 16303314]; MAP3K21 [PMID 13678960, 15996891, 16303314]; MAP3K3 [PMID 13678960, 15996891, 16303314]; MAP3K5 [PMID 13678960, 15996891, 16303314]; MAP3K7 [PMID 13678960, 15996891, 16303314]; MAP3K8 [PMID 13678960, 15996891, 16303314]; MAP3K9 [PMID 13678960, 15996891, 16303314]; MAP4K2 [PMID 13678960, 15996891, 16303314]; MAP4K3 [PMID 13678960, 15996891, 16303314]; MAPK1 [PMID 13678960, 15996891, 16303314]; MAPK10 [PMID 13678960, 15996891, 16303314]; MAPK3 [PMID 13678960, 15996891, 16303314]; MAPK7 [PMID 13678960, 15996891, 16303314]; MAPK8 [PMID 13678960, 15996891, 16303314]; MAPK9 [PMID 13678960, 15996891, 16303314]; MAPKAPK5 [PMID 13678960, 15996891, 16303314]; MET [PMID 1374684, 1381348, 2466336, 2833705, 7543144, 7624799 and 123 more]; MKNK1 [PMID 13678960, 15996891, 16303314]; MNAT1 [PMID 13678960, 15996891, 16303314].
AKT2 has its state changed by MOS [PMID 13678960, 15996891, 16303314]; NGFR [PMID 13678960, 15996891, 16303314]; NLK [PMID 13678960, 15996891, 16303314]; NTRK1 [PMID 13678960, 15996891, 16303314]; PAK1 [PMID 13678960, 15996891, 16303314]; PAK2 [PMID 13678960, 15996891, 16303314]; PAK4 [PMID 13678960, 15996891, 16303314]; PAK5 [PMID 13678960, 15996891, 16303314]; PAK6 [PMID 13678960, 15996891, 16303314]; PDGFRA [PMID 1374684, 1381348, 2466336, 2833705, 7543144, 7624799 and 123 more]; PDGFRB [PMID 1374684, 1381348, 1652056, 2466336, 2833705, 7543144 and 152 more]; PLK1 [PMID 13678960, 15996891, 16303314]; PLK3 [PMID 13678960, 15996891, 16303314]; PRKAA1 [PMID 13678960, 15996891, 16303314]; PRKAA2 [PMID 13678960, 15996891, 16303314]; PRKAB1 [PMID 13678960, 15996891, 16303314]; PRKAB2 [PMID 13678960, 15996891, 16303314]; PRKACA [PMID 13678960, 15996891, 16303314]; PRKACB [PMID 13678960, 15996891, 16303314]; PRKACG [PMID 13678960, 15996891, 16303314]; PRKAG1 [PMID 13678960, 15996891, 16303314]; PRKAG2 [PMID 13678960, 15996891, 16303314]; PRKAG3 [PMID 13678960, 15996891, 16303314]; PRKAR1A [PMID 13678960, 15996891, 16303314]; PRKAR1B [PMID 13678960, 15996891, 16303314].
AKT2 has its state changed by PRKAR2A [PMID 13678960, 15996891, 16303314]; PRKAR2B [PMID 13678960, 15996891, 16303314]; PRKG1 [PMID 13678960, 15996891, 16303314]; PRKG2 [PMID 13678960, 15996891, 16303314]; PTK2 [PMID 13678960, 15996891, 16303314]; PTK2B [PMID 13678960, 15996891, 16303314]; RIPK1 [PMID 13678960, 15996891, 16303314]; RIPK2 [PMID 13678960, 15996891, 16303314]; RIPK3 [PMID 13678960, 15996891, 16303314]; RPS6KA1 [PMID 13678960, 15996891, 16303314]; RPS6KA2 [PMID 13678960, 15996891, 16303314]; RPS6KA3 [PMID 13678960, 15996891, 16303314]; RPS6KA6 [PMID 13678960, 15996891, 16303314]; RPS6KB1 [PMID 13678960, 15996891, 16303314]; RPS6KB2 [PMID 13678960, 15996891, 16303314]; RYK [PMID 13678960, 15996891, 16303314]; SRC [PMID 1374684, 1381348, 1652056, 2466336, 2833705, 7543144 and 152 more]; SYK [PMID 1374684, 1381348, 2466336, 2833705, 7543144, 7624799 and 123 more]; TEC [PMID 13678960, 15996891, 16303314]; TGFBR1 [PMID 13678960, 15996891, 16303314]; TGFBR2 [PMID 13678960, 15996891, 16303314]; TYK2 [PMID 13678960, 15996891, 16303314]; WEE1 [PMID 13678960, 15996891, 16303314]; ZAP70 [PMID 13678960, 15996891, 16303314].